MNXR147185: UDP-alpha-D-galactose:N-acetyl-D-glucosamine 4-beta-D-galactosyltransferase

Reaction: UDP + H(+) + N-acetyllactosamine = UDP-alpha-D-galactose + N-acetyl-D-glucosamine
Mass and charge balanced.
Compounds:
- UDP (MNXM1102128; chebi:58223), C9H11N2O12P2, charge -3, SMILES O=C1C=CN([C@@H]2O[C@H](COP(=O)([O-])OP(=O)([O-])[O-])[C@@H](O)[C@H]2O)C(=O)N1
- H(+) (MNXM1; mnx:PROTON), H, charge 1, SMILES [H+]
- N-acetyllactosamine (MNXM729847; chebi:16153), C14H25NO11, charge 0, SMILES CC(=O)N[C@@H]1[C@@H](O)[C@H](O[C@@H]2O[C@H](CO)[C@H](O)[C@H](O)[C@H]2O)[C@@H](CO)O[C@H]1O
- UDP-alpha-D-galactose (MNXM1104754; chebi:66914), C15H22N2O17P2, charge -2, SMILES O=C1C=CN([C@@H]2O[C@H](COP(=O)([O-])OP(=O)([O-])O[C@H]3O[C@H](CO)[C@H](O)[C@H](O)[C@H]3O)[C@@H](O)[C@H]2O)C(=O)N1
- N-acetyl-D-glucosamine (MNXM1105935; chebi:506227), C8H15NO6, charge 0, SMILES CC(=O)N[C@H]1C(O)O[C@H](CO)[C@@H](O)[C@@H]1O
EC numbers: 2.4.1.90 (N-acetyllactosamine synthase)

The same reaction in each source database:
- KEGG R01205 (UDP-alpha-D-galactose:N-acetyl-D-glucosamine 4-beta-D-galactosyltransferase): UDP-alpha-D-galactose + N-Acetyl-D-glucosamine <=> UDP + N-Acetyllactosamine
- MetaCyc N-ACETYLLACTOSAMINE-SYNTHASE-RXN: UDP-alpha-D-galactose + N-acetyl-D-glucosamine => N-acetyllactosamine + UDP + H+
- Rhea 17745: N-acetyl-D-glucosamine + UDP-alpha-D-galactose = beta-D-galactosyl-(1->4)-N-acetyl-D-glucosamine + UDP + H(+)
- ModelSEED rxn00896 (UDP-galactose:N-acetyl-D-glucosamine 4-beta-D-galactosyltransferase; R01205; UDP-alpha-D-galactose:N-acetyl-D-glucosamine 4-beta-D-galactosyltransferase; UDPgalactose:N-acetyl-D-glucosamine 4-beta-D-galactosyltransferase): UDP-galactose + N-Acetyl-D-glucosamine = UDP + N-Acetyllactosamine
- ModelSEED rxn42574: N-Acetyl-D-glucosamine + UDP-D-galactopyranose = UDP + N-Acetyllactosamine
